The Channel-forming Colicin (Colicin) Family (TC 1.C.1)

Transporter Classification Database family. Class 1: Channels/Pores; subclass 1.C: Pore-Forming Toxins (Proteins and Peptides). 20 transport systems.

1.C.1.1.1  Colicin Ia. Residues lining the channel have been identified (Kienker et al. 2008). The 3D structure is known (PDB acc # 1CII; Gupta et al. 2023).
  Example: Colicin Ia of E. coli [Plasmids of Gram-negative bacteria]
  Protein: cia (P06716) - Colicin-Ia - Escherichia coli - 2 TMS - Cell membrane / Multi-pass membrane protein
  Structures: 1CII, 2HDI
  PMIDs: 3531169, 7972047, 9009197
  Pfam: PF01024, PF11504

1.C.1.1.2  Colicin Ib Plasmids of Gram-negative bacteria Colicin Ib of E. coli
  Substrates: ion
  Protein: cib (P04479) - Colicin-Ib - Escherichia coli - 1 TMS - Host membrane
  PMIDs: 3531169, 6204975, 6091036
  Pfam: PF01024, PF11504

1.C.1.1.3  Alveicin A (Wertz and Riley, 2004)Plasmids of Gram-negative bacteriaAlveicin A in Hafnia alvei
  Substrates: ion
  Protein: Q6WRX0 - Alveicin A - Hafnia alvei - 2 TMS - Cell membrane / Multi-pass membrane protein
  PMIDs: 14996789
  Pfam: PF01024

1.C.1.1.4  Alveicin B (Wertz and Riley, 2004)Plasmids of Gram-negative bacteriaAlveicin B in Hafnia alvei
  Substrates: ion
  Protein: Q6WRW3 - Alveicin B - Hafnia alvei - 1 TMS - Cell membrane / Multi-pass membrane protein
  PMIDs: 14996789
  Pfam: PF01024

1.C.1.1.5  Pore-forming Colicin F(Y) or Colicin FY (Bosák et al. 2012)
  Example: Colicin FY of Yersinia frederiksinii [Bacteria]
  Substrates: ion
  Protein: H8YUQ0 - Colicin FY - Yersinia frederiksenii - 1 TMS

1.C.1.1.6  Pore-forming pyocin S5 of 498 aas, PyoS5. Active against several P. aeruginosa clinical isolates where it causes membrane damage and leakage (Ling et al. 2010). Uses the ferripyochelin (FptA) receptor (Elfarash et al. 2014). A PyoS5 immunity protein prevents cell damage (Rasouliha et al. 2013).
  Example: PyoS5 of Pseudomonas aeruginosa [Proteobacteria]
  Substrates: ion
  Protein: pyoS5 (Q9I4Y4) - Pyocin S5 - Pseudomonas aeruginosa (strain ATCC 15692 / PAO1 / 1C / PRS 101 / LMG 12228) - 3 TMS
  Structures: 6THK

1.C.1.2.1  Colicin K. Similar to Colicin 5 (Pilsl and Braun 1995).
  Example: Colicin K of E. coli [Plasmids of Gram-negative bacteria]
  Substrates: ion
  Protein: cka (Q47502) - Colicin-K - Escherichia coli - 2 TMS - Host membrane
  PMIDs: 7592493
  Pfam: PF01024

1.C.1.2.2  Colicin E1 of 522 aas and 1 C-terminal TMS. Ho et al. (2011) suggested a membrane topological model with a circular arrangement of helices 1-7 in a clockwise direction from the extracellular side and membrane interfacial association of helices 1, 6, 7, and 10 around the central transmembrane hairpin formed by helices 8 and 9. The 3D structure is known (PDB # 2I88; Gupta et al. 2023). ColE1 induces lipid flipping, consistent with the toroidal (proteolipidic) pore model of channel formation (Sobko et al. 2010). The mechanism of channel integration involving the transition of the soluble to membrane-bound form has been presented (Lugo et al. 2016). Colicin E1 uses BtuB as receptor and possibly, the outer membrane TolC protein as the translocator (Cramer et al. 2018). Colicin E1 adopts a closed-channel state at positive transmembrane potentials, correlating with a large tilt angle of alpha-helical TMSs. When the transmembrane potential becomes negative, it inserts into the lipid bilayer with a low tilt angle for the TMSs. Insertion, driven by the negative potential, generates the channel with the open and closed states interconverting reversibly (Su et al. 2019).
  Example: Colicin E1 of E. coli [Plasmids of Gram-negative bacteria]
  Substrates: ion
  Protein: cea (P02978) - Colicin-E1 - Escherichia coli - 1 TMS - Cell membrane / Multi-pass membrane protein
  Structures: 2I88
  PMIDs: 6953432, 7972047, 6271636, 384144, 2199197
  Pfam: PF01024

1.C.1.2.3  Colicin 10. Uses the Tsx receptor for uptake (Pilsl and Braun 1995).
  Example: Colicin 10 of E. coli [Plasmids of Gram-negative bacteria]
  Substrates: ion
  Protein: cta (Q47125) - Colicin-10 - Escherichia coli - 1 TMS - Host membrane
  PMIDs: 7651137
  Pfam: PF01024

1.C.1.2.4  Cell envelope integrity protein TolA of 459 aa
  Example: TolA of Acinetobacter baumannii
  Protein: WP_058061651.1 - cell envelope integrity protein TolA - Acinetobacter baumannii - 1 TMS

1.C.1.3.1  Colicin A. The role of the hydrophobic helical hairpin of the pore-forming domain has been elucidated (Bermejo et al. 2013). Acidic conditions promote membrane insertion (Pulagam and Steinhoff 2013). The 3D structure has been determined (PDB # 1COL
  Example: Colicin A of Citrobacter freundii [Plasmids of Proteobacteria]
  Substrates: ion
  Protein: caa (P04480) - Colicin-A - Citrobacter freundii - 2 TMS - Cell membrane / Multi-pass membrane protein
  Structures: 3IAX, 3QDR
  PMIDs: 6313941, 2832701, 6641715
  Pfam: PF01024

1.C.1.3.2  Colicin B. Its structural stability and interactions have been studied (Ortega et al. 2001). It is 80% identical to colicin D, and colicin D has a well defined structure (PDB # 1V74; Gupta et al. 2023).
  Example: Colicin B of E. coli [Plasmids of Gram-negative bacteria]
  Substrates: ion
  Protein: cba (P05819) - Colicin-B - Escherichia coli - 3 TMS - Cell membrane / Multi-pass membrane protein
  Structures: 1RH1
  PMIDs: 2439491
  Pfam: PF03515, PF01024

1.C.1.3.3  Colicin N (OmpF is the receptor and translocator (Baboolal et al., 2008)). The 3D structure has been determined (PDB# 1A87; Gupta et al. 2023). The 3D structure has been determined (PDB # 1RH7; Gupta et al. 2023).
  Example: Colicin N of E. coli [Plasmids of Gram-negative bacteria]
  Substrates: ion
  Protein: cna (P08083) - Colicin-N - Escherichia coli - 2 TMS - Cell membrane / Multi-pass membrane protein
  Structures: 1A87
  PMIDs: 2834623, 3280946, 9687368
  Pfam: PF01024

1.C.1.3.4  Colicin S4 (The crystal structure is known (3FEW_X; Arnold et al., 2009)).
  Example: Colicin S4 of E. coli (Q9XB47) [Enteric bacteria]
  Substrates: ion
  Protein: Q9XB47 - Colicin S4 - Escherichia coli - 2 TMS - Mitochondrion inner membrane / Multi-pass membrane protein
  Structures: 3FEW
  PMIDs: 10348872
  Pfam: PF01024

1.C.1.3.5  Colicin R of 629 aas and 2 C-terminal TMSs (Rendueles et al. 2014). Colicin U (Cua of 619 aas; O24681) is 94% identical to Colicin R, and Colicin Y (ColY of 629 aas; Q9KJ98) is 90% identical to Colicin R (Smajs et al. 2006).
  Example: Colicin R of E. coli [Proteobacteria]
  Substrates: ion
  Protein: T2D1N2 - Colicin R - Escherichia coli - 2 TMS

1.C.1.3.6  Colicin-like pore-forming domain protein, PmnH, of 462 aas and 2 C-terminal TMSs. This protein has a dual-toxin architecture, having both an N-terminal colicin M-like domain, potentially interfering with peptidoglycan synthesis, and a colicin N-type domain, a pore-forming module distinct from the colicin Ia-type domain in Pseudomonas aeruginosa pyocin S5 (Ghequire et al. 2017). Enhanced killing activity of PmnH under iron-limited growth conditions is due to parasitism of the ferrichrome-type transporter for entry into target cells, a strategy shown here to be used as well by monodomain colicin M-like bacteriocins from pseudomonads (Ghequire et al. 2017).
  Example: PmnH of Pseudomonas synxantha
  Substrates: molecule
  Protein: I4L7C8 - Colicin pore forming domain protein - Pseudomonas synxantha BG33R - 2 TMS

1.C.1.3.7  Lipid II-degrading bacteriocin PaeM of 289 aas. The 3-d structure is known PDB# (4G75 and 4G76) (Barreteau et al. 2012).
  Example: ColM or PaeM of Pseudomonas aeruginosa
  Protein: WP_023098797.1 - lipid II-degrading bacteriocin PaeM - Pseudomonas aeruginosa

1.C.1.3.8  Colicin M of 278 aas. It's 3D structure is known (PDB # 3DA3; Gupta et al. 2023).
  Example: Colicin M of E. coli
  Protein: 3DA3 - Length:

1.C.1.4.1  Colicin E2 or E9 (Mosbahi et al., 2002). Colicin E2 is still in contact with its receptor and import machinery when its nuclease domain enters the cytoplasm (Duche, 2007). Colicin E3 is almost identical to Colicin E3 (RNAase). The crystal structure of Colicin E3 with bound BtuB and with the N-terminal translocation (T) domain of E3 and E9 (DNAase) inserted into the OM OmpF porin has been solved (Cramer et al. 2018) revealing: (I) Details of the initial interaction of the colicin central receptor (R)- and N-terminal T-domain with OM receptors/translocators. (II) Features of the translocon include: (a) high-affinity (K d ≈ 10-9 M) binding of the E3 receptor-binding R-domain E3 to BtuB; (b) insertion of disordered colicin N-terminal domain into the OmpF trimer; (c) binding of the N-terminus, documented for colicin E9, to the TolB protein on the periplasmic side of OmpF. Reinsertion of the colicin N-terminus into the second of the three pores in OmpF implies a colicin anchor site on the periplasmic side of OmpF. (III) Studies on the insertion of nuclease colicins into the cytoplasmic compartment imply that translocation proceeds via the C-terminal catalytic domain, proposed here to insert through the unoccupied third pore of the OmpF trimer, consistent with in vitro occlusion of OmpF channels by the isolated E3 C-terminal domain (Cramer et al. 2018).
  Example: Colicin E9 of E. coli (P09883) Colicin E2 of E. coli (P04419) [Plasmids of Gram-negative bacteria]
  Substrates: ion
  Proteins: col (P04419) - Colicin-E2 - Escherichia coli - 1 TMS - Membrane / Multi-pass membrane protein; col (P09883) - Colicin-E9 - Escherichia coli - 1 TMS - Cell membrane / Multi-pass membrane protein
  Structures: 1BXI, 1EMV, 1FR2, 1FSJ, 1V13, 1V14, 1V15, 2GYK, 2GZE, 2GZF, 2GZG, 2GZI, 2GZJ, 2IVZ, 2K5X, 2VLN, 2VLO, 2VLP, 2VLQ, 2YSU, 3U43, 2WPT, 3O0E, 4JML, 5EW5
  PMIDs: 2549375, 2646600, 3892228, 6095211, 2987833
  Pfam: PF03515

1.C.1.4.2  Pyocin-S2, Pys2 of 689 aas. Causes breakdown of chromosomal DNA as well as complete inhibition of lipid synthesis in sensitive cells. Prevents biofilm formation in vitro and in vivo (Smith et al. 2012). Binds the FpvA receptor (Elfarash et al. 2012). It forms pores though which the toxin enters the cytoplasm (Parret and De Mot 2000). A natural chimeri Pseudomonas bacteriocin with novel pore-forming activity parasitizes the ferrichrome transporter (Ghequire et al. 2017).
  Example: Pvs2 of Pseudomonas aeruginosa [Proteobacteria]
  Substrates: ion, protein polypeptide chain
  Protein: pys2 (Q06584) - Pyocin-S2 - Pseudomonas aeruginosa (strain ATCC 15692 / DSM 22644 / CIP 104116 / JCM 14847 / LMG 12228 / 1C / PRS 101 / PAO1)
  Structures: 4QKO, 5ODW